Pathway figure: Manipulating a tumour suppressor
Paper: Manipulating a tumour suppressor. SETH M. RUBIN, et al. Nature. ;569(7756):343-344. PMC7197376, F1
Automatic matches of the figure's words to Homo sapiens gene names (unchecked): CDK6, CDK4, CDK2, SOX2, HMGA2

Caption: a, Rb is a type of protein known as a tumour suppressor, which can help to block cancer development. A common feature of lung cancer is Rb inactivation by the addition of phosphate groups (P) to the protein. This frequently occurs through a pathway that requires various enzymes: MAPK; Cdk4 and Cdk6; or Cdk2. b, Drugs that block the action of MAPK or Cdk4 and Cdk6 are in use in the clinic or under development for lung cancer treatment. Walter et al. studied a mouse model of lung cancer, and report that Cdk2 has a major role in inactivating Rb. Therefore, the development of drugs that target this protein might have promise in treating lung cancer, c, Rb expression is often lost in lung cancer cells (yellow). The authors studied the effect of Rb loss in mouse models of the cancer. The absence of Rb resulted in loss of cellular differentiation and an increase in the spread of cancer cells to other sites in the body through a process called metastasis. Proteins implicated in such changes, such as SOX2 and HMGA2, might offer targets for drug development.
